hsa-miR-3927-5p
Homo sapiens, miRTarBase

Content: experimentally tested microRNA to target interactions; genes are those of the organism named

Weak evidence from HITS-CLIP, PMID 19536157 (5):
ASB7 STPG1 XRCC5 YPEL1 ZWILCH

Weak evidence from HITS-CLIP, PMID 23824327 (19):
- APOL6 (apolipoprotein L6)
- C2orf15 (chromosome 2 open reading frame 15)
- CDC42BPG (CDC42 binding protein kinase gamma)
- DSN1 (DSN1 component of MIS12 kinetochore complex)
- FOXO3 (forkhead box O3)
- FPR1 (formyl peptide receptor 1)
- KIF1C (kinesin family member 1C)
- KPNA6 (karyopherin subunit alpha 6)
- LONRF2 (LON peptidase N-terminal domain and ring finger 2)
- MYOCD (myocardin)
- OPRM1 (opioid receptor mu 1)
- PANK1 (pantothenate kinase 1)
- PLEKHG7 (pleckstrin homology and RhoGEF domain containing G7)
- REL (REL proto-oncogene, NF-kB subunit)
- RICTOR (RPTOR independent companion of MTOR complex 2)
- S1PR1 (sphingosine-1-phosphate receptor 1)
- SAR1A (secretion associated Ras related GTPase 1A)
- SEMA7A (semaphorin 7A (JohnMiltonHagen blood group))
- ZNF652 (zinc finger protein 652)

Weak evidence from HITS-CLIP, PMID 28735896 (2):
IFIT3, HSF2

Weak evidence from PAR-CLIP, PMID 21572407 (1):
TMEM185B

Weak evidence from PAR-CLIP, PMID 22012620 (2):
- ZNF675 (zinc finger protein 675)
- IFT54 (intraflagellar transport 54)

Weak evidence from PAR-CLIP, PMID 22291592 (2):
- ANG (angiogenin)
- ZNF708 (zinc finger protein 708)

Weak evidence from PAR-CLIP, PMID 23446348 (3):
MAPK1, SNX16, UBN2

Weak evidence from PAR-CLIP, PMID 23592263 (3):
SESN3 AP1G1 LIFR
